# HOXA11 (homeobox A11)

Organism: Homo sapiens
Source: CollecTRI2
Regulator class: DNA-binding transcription factor
Content: signed links from curated resources and from text mining of abstracts (ExTRI2); counts in brackets are statements of an increase or a decrease

Activated targets (40):
- BCL2 (BCL2 apoptosis regulator): ExTRI2; PMID 31737190
- CCL2 (C-C motif chemokine ligand 2): ExTRI2; PMID 31680444, 33514011
- CCNB1 (cyclin B1): ExTRI2; PMID 33442511
- CCND2 (cyclin D2): ExTRI2 (3 up, 0 down); PMID 32064168
- CDH2 (cadherin 2): ExTRI2; PMID 28615992
- DCTN6 (dynactin subunit 6): ExTRI2; PMID 14551265
- DNMT1 (DNA methyltransferase 1): ExTRI2 (2 up, 0 down); PMID 31908486
- EGR1 (early growth response 1): ExTRI2; PMID 37989866
- EZH2 (enhancer of zeste 2 polycomb repressive complex 2 subunit): ExTRI2; PMID 28946213
- FSTL1 (follistatin like 1): ExTRI2; PMID 33839699
- GAB2 (GRB2 associated binding protein 2): ExTRI2; PMID 31737190
- IBSP (integrin binding sialoprotein): ExTRI2; PMID 33514011
- ITGA8 (integrin subunit alpha 8): ExTRI2 (3 up, 0 down); PMID 12060755
- ITGA9 (integrin subunit alpha 9): ExTRI2 (2 up, 0 down); PMID 33564267
- ITGB3 (integrin subunit beta 3): ExTRI2 (5 up, 0 down); PMID 34715856, 16765069, 24549215
- LIF (LIF interleukin 6 family cytokine): ExTRI2; PMID 24549215
- MAP3K8 (mitogen-activated protein kinase kinase kinase 8): ExTRI2; PMID 36351895
- MDK (midkine): ExTRI2; PMID 34558538
- MKI67 (marker of proliferation Ki-67): ExTRI2; PMID 24314182
- MLPH (melanophilin): ExTRI2; PMID 37300684
- MYC (MYC proto-oncogene, bHLH transcription factor): ExTRI2; PMID 35903338
- NKD1 (NKD inhibitor of Wnt signaling pathway 1): ExTRI2; PMID 25590359
- NQO1 (NAD(P)H quinone dehydrogenase 1): ExTRI2 (2 up, 0 down); PMID 36142607
- PBX3 (PBX homeobox 3): ExTRI2; PMID 33968209
- PCNA (proliferating cell nuclear antigen): ExTRI2; PMID 30402857
- PDK1 (pyruvate dehydrogenase kinase 1): ExTRI2; PMID 31139017, 36661031
- PIM1 (Pim-1 proto-oncogene, serine/threonine kinase): ExTRI2; PMID 31275988
- PPP3CA (protein phosphatase 3 catalytic subunit alpha): ExTRI2 (2 up, 0 down); PMID 36418932
- PROM1 (prominin 1): ExTRI2; PMID 36661031
- RAB3D (RAB3D, member RAS oncogene family): ExTRI2; PMID 31191012, 34992460
- SALL4 (spalt like transcription factor 4): ExTRI2; PMID 34050851
- SRSF1 (serine and arginine rich splicing factor 1): ExTRI2; PMID 31235999
- STAT3 (signal transducer and activator of transcription 3): ExTRI2; PMID 35700456, 30099826
- TGFB1 (transforming growth factor beta 1): ExTRI2 (3 up, 0 down); PMID 37539033, 30720066
- TGFBR1 (transforming growth factor beta receptor 1): ExTRI2; PMID 31878829
- VEGFA (vascular endothelial growth factor A): ExTRI2; PMID 35491288
- VEGFC (vascular endothelial growth factor C): ExTRI2; PMID 37539033
- YBX2 (Y-box binding protein 2): ExTRI2; PMID 31731187
- ZEB1 (zinc finger E-box binding homeobox 1): ExTRI2; PMID 28615992
- ZEB2 (zinc finger E-box binding homeobox 2): ExTRI2; PMID 28615992

Repressed targets (55):
- ATF3 (activating transcription factor 3): ExTRI2; PMID 34728784
- BAX (BCL2 associated X, apoptosis regulator): ExTRI2; PMID 31737190
- CDKN1A (cyclin dependent kinase inhibitor 1A): ExTRI2 (1 up, 2 down); PMID 28749709, 30402857
- CEMIP (cell migration inducing hyaluronidase 1): ExTRI2; PMID 34728784
- COL1A1 (collagen type I alpha 1 chain): ExTRI2 (1 up, 1 down); PMID 35430506
- COL4A1 (collagen type IV alpha 1 chain): ExTRI2; PMID 29914539
- COL4A2 (collagen type IV alpha 2 chain): ExTRI2; PMID 29914539
- CRIM1 (cysteine rich transmembrane BMP regulator 1): ExTRI2; PMID 27456940
- CRMP1 (collapsin response mediator protein 1): ExTRI2; PMID 27456940
- CTHRC1 (collagen triple helix repeat containing 1): ExTRI2 (1 up, 1 down); PMID 36351895
- CTNNB1 (catenin beta 1): ExTRI2 (1 up, 1 down); PMID 28441948, 34728784
- CXCR4 (C-X-C motif chemokine receptor 4): ExTRI2; PMID 35500545
- DPYSL2 (dihydropyrimidinase like 2): ExTRI2; PMID 27456940
- DUSP5 (dual specificity phosphatase 5): ExTRI2 (0 up, 2 down); PMID 29312625
- EMX2 (empty spiracles homeobox 2): ExTRI2; PMID 24549215
- EPHA4 (EPH receptor A4): ExTRI2; PMID 37064501
- GJA1 (gap junction protein alpha 1): ExTRI2 (0 up, 2 down); PMID 28372536
- HOXA10 (homeobox A10): ExTRI2, HTRI, TRRUST, SIGNOR, DoRothEA_A (0 up, 6 down); PMID 17688409
- HOXA7 (homeobox A7): ExTRI2; PMID 30195759, 26828136
- IGFBP1 (insulin like growth factor binding protein 1): ExTRI2; PMID 24549215
- IGFBP5 (insulin like growth factor binding protein 5): ExTRI2; PMID 34655977
- IL1B (interleukin 1 beta): ExTRI2 (0 up, 2 down); PMID 28372536
- IL6 (interleukin 6): ExTRI2; PMID 28372536
- ILK (integrin linked kinase): ExTRI2; PMID 29914539
- ITGA5 (integrin subunit alpha 5): ExTRI2; PMID 29914539
- ITGB1 (integrin subunit beta 1): ExTRI2; PMID 33514011, 29914539
- KLF2 (KLF transcription factor 2): ExTRI2; PMID 28441948
- MIR124-3 (microRNA 124-3): ExTRI2 (1 up, 5 down); PMID 30064227, 33839699, 29164588, 34558538, 34715856, 31878829, 31680444, 28558357
- MIR125A (microRNA 125a): ExTRI2 (0 up, 2 down); PMID 31737190, 31191012
- MIR146B (microRNA 146b): ExTRI2; PMID 29953617
- MIR148A (microRNA 148a): ExTRI2; PMID 32009419
- MIR200B (microRNA 200b): ExTRI2 (0 up, 3 down); PMID 28615992
- MIR518B (microRNA 518b): ExTRI2; PMID 31971633
- MIR98 (microRNA 98): ExTRI2; PMID 33968209
- MIRLET7I (microRNA let-7i): ExTRI2; PMID 31013434
- MMP16 (matrix metallopeptidase 16): ExTRI2; PMID 29953617
- MMP2 (matrix metallopeptidase 2): ExTRI2, GEREDB (0 up, 3 down); PMID 18274672, 22190701
- MMP9 (matrix metallopeptidase 9): ExTRI2; PMID 22190701
- MYOD1 (myogenic differentiation 1): ExTRI2, GEREDB (0 up, 6 down); PMID 14706073, 33009207
- NIPAL3 (NIPA like domain containing 3): ExTRI2; PMID 35432479
- NOS3 (nitric oxide synthase 3): ExTRI2; PMID 35578440
- NQO2 (N-ribosyldihydronicotinamide:quinone dehydrogenase 2): ExTRI2; PMID 36142607
- PKM (pyruvate kinase M1/2): ExTRI2 (1 up, 2 down); PMID 35924724, 35114391
- PRL (prolactin): ExTRI2, HTRI, SIGNOR, GEREDB (3 up, 1 down); PMID 19727442
- PTGS2 (prostaglandin-endoperoxide synthase 2): ExTRI2; PMID 28372536
- ROCK1 (Rho associated coiled-coil containing protein kinase 1): ExTRI2; PMID 28558357, 35578440
- SNED1 (sushi, nidogen and EGF like domains 1): ExTRI2; PMID 35432479
- SPATS2L (spermatogenesis associated serine rich 2 like): ExTRI2; PMID 34974809
- TGFBR2 (transforming growth factor beta receptor 2): ExTRI2; PMID 27456940
- TMPRSS4 (transmembrane serine protease 4): ExTRI2 (1 up, 1 down); PMID 35106863
- TP53 (tumor protein p53): ExTRI2, GEREDB (1 up, 2 down); PMID 19372592, 34080665, 30402857
- TRIM29 (tripartite motif containing 29): ExTRI2 (0 up, 2 down); PMID 31814890
- TXNIP (thioredoxin interacting protein): ExTRI2; PMID 27456940
- VTN (vitronectin): ExTRI2; PMID 35432479
- ZNF217 (zinc finger protein 217): ExTRI2 (2 up, 1 down); PMID 35987744

Targets with no sign in the literature, given a positive sign by the database's default rules (21):
- ABCC10 (ATP binding cassette subfamily C member 10): ExTRI2; PMID 31013434
- ACTN4 (actinin alpha 4): ExTRI2; PMID 31971633
- AR (androgen receptor): ExTRI2; PMID 24314182
- COL3A1 (collagen type III alpha 1 chain): GEREDB; PMID 18274672
- DOCK8 (dedicator of cytokinesis 8): ExTRI2; PMID 27980454
- EGFR (epidermal growth factor receptor): ExTRI2; PMID 14551265
- FOXM1 (forkhead box M1): ExTRI2; PMID 33261854
- HDAC4 (histone deacetylase 4): ExTRI2; PMID 37258239
- HOXD12 (homeobox D12): ExTRI2; PMID 9521905
- ITGAV (integrin subunit alpha V): ExTRI2; PMID 33514011
- MET (MET proto-oncogene, receptor tyrosine kinase): ExTRI2; PMID 33115978
- MIR454 (microRNA 454): ExTRI2; PMID 30099826
- NEK6 (NIMA related kinase 6): ExTRI2; PMID 31123409
- NFKBIA (NFKB inhibitor alpha): ExTRI2; PMID 34080665
- PADI2 (peptidyl arginine deiminase 2): ExTRI2; PMID 29050308
- PARVA (parvin alpha): ExTRI2; PMID 29914539
- PDE4D (phosphodiesterase 4D): ExTRI2; PMID 29616096
- RELA (RELA proto-oncogene, NF-kB subunit): ExTRI2; PMID 34080665
- RND3 (Rho family GTPase 3): ExTRI2; PMID 30195759
- RUNX2 (RUNX family transcription factor 2): ExTRI2; PMID 22916278
- SHOX2 (SHOX homeobox 2): ExTRI2; PMID 22916278
